Organism: Tolumonas auensis (strain DSM 9187 / NBRC 110442 / TA 4)

Member: Thymidylate synthase, gene thyA (Tola_2961), UniProt C4LD19, EC 2.1.1.45
  dUMP + (6R)-5,10-methylene-5,6,7,8-tetrahydrofolate = 7,8-dihydrofolate + dTMP [RHEA:12104]
  Location: Cytoplasm
  Evidence for the pathway: by sequence model

Pathway: dTTP biosynthesis (pyrimidine metabolism) in Tolumonas auensis (strain DSM 9187 / NBRC 110442 / TA 4).
